Automatic matches of the figure's words to Homo sapiens gene names (unchecked): NMNAT3, NMNAT1, NMNAT2
Automatic matches of the figure's words to Mus musculus gene names (unchecked): Nmnat3, Nmnat1, cac, nd, Nmnat2

Caption: NMNAT1 is a nuclear protein with a predicted nuclear localization signal (NLS) between Glu107–Lys146 []. NMNAT2 is localized to the Golgi apparatus via palmitoylation of Cys164 and Cys165 [, ]. In the mouse brain, NMNAT2 is enriched in numerous membrane compartments, including synaptic terminals and synaptic vesicles [, ]. NMNAT3 is predominantly localized in mitochondria and its first 25 residues encode a mitochondrial targeting sequence []. NAD+, the enzymatic product of NMNATs, is an essential cofactor for many metabolic processes, transcriptional regulation and several protein modification reactions. The NAD signaling pathway generates precursors of several intracellular calcium mobilizing agents including cADPR and NAADP. Abbreviations: ADPR, ADP-ribose; CAC, citric acid cycle; cADPR, cyclic ADP-ribose; NAADP, nicotinic acid adenine dinucleotide phosphate; NADase, bifunctional NAD glycohydrolase/ADP-ribosylcyclase; PARP, poly-ADP-ribose polymerase.
Paper: NMNATs, Evolutionarily Conserved Neuronal Maintenance Factors. Yousuf O. Ali, et al. Trends Neurosci. ;36(11):10.1016/j.tins.2013.07.002. PMC3857727, F1
Pathway figure: NMNATs, Evolutionarily Conserved Neuronal Maintenance Factors
